Organism: Pseudomonas aeruginosa PAO1
Location: Outer Membrane Vesicle
General function: intracellular protein transmembrane transport, intracellular protein transport, protein transport by the Sec complex, protein secretion
Specific function: P-P-bond-hydrolysis-driven protein transmembrane transporter activity

Gene Ontology:
Component: integral component of membrane
Function: P-P-bond-hydrolysis-driven protein transmembrane transporter activity
Process: intracellular protein transmembrane transport; intracellular protein transport; protein transport by the Sec complex; protein secretion

Protein: secretion protein SecG preprotein translocase band 1 (secG, PA4747)